A KEGG ortholog group

## Pathways
* Protein digestion and absorption (map04974)

## Functional classification
* KEGG Orthology (KO) > Brite Hierarchies > Protein families: signaling and cellular processes > Glycosaminoglycan binding proteins
* Glycosaminoglycan binding proteins > Heparan sulfate / Heparin > Extracellular matrix molecules

The ortholog described above: collagen type XIX alpha
KEGG ortholog K24340
Symbol: COL19A

## Genes in model organisms
* Homo sapiens (human): COL19A1
* Mus musculus (house mouse): Col19a1
* Rattus norvegicus (rat): Col19a1

## Cross-references
* GO: 0030020

## References
* Inoguchi K et al. The mRNA for alpha 1(XIX) collagen chain, a new member of FACITs, contains a long unusual 3' untranslated region and displays many unique splicing variants. J Biochem 117:137-46 (1995) PMID:7775380
